Organism: Homo sapiens

Subunits:
Fanconi anemia-associated protein of 100 kDa (FAAP100, UniProt Q0VG06). Plays a role in Fanconi anemia-associated DNA damage response network. Regulates FANCD2 monoubiquitination and the stability of the FA core complex. Induces chromosomal instability as well as hypersensitivity to DNA cross-linking agents, when repressed.
Fanconi anemia group A protein (FANCA, UniProt O15360). DNA repair protein that may operate in a postreplication repair or a cell cycle checkpoint function. May be involved in interstrand DNA cross-link repair and in the maintenance of normal chromosome stability.
Fanconi anemia group B protein (FANCB, UniProt Q8NB91). DNA repair protein required for FANCD2 ubiquitination.
Fanconi anemia group C protein (FANCC, UniProt Q00597). DNA repair protein that may operate in a postreplication repair or a cell cycle checkpoint function. May be implicated in interstrand DNA cross-link repair and in the maintenance of normal chromosome stability. Upon IFNG induction, may facilitate STAT1 activation by recruiting STAT1 to IFNGR1.
Fanconi anemia group E protein (FANCE, UniProt Q9HB96). As part of the Fanconi anemia (FA) complex functions in DNA cross-links repair. Required for the nuclear accumulation of FANCC and provides a critical bridge between the FA complex and FANCD2.
Fanconi anemia group F protein (FANCF, UniProt Q9NPI8). DNA repair protein that may operate in a postreplication repair or a cell cycle checkpoint function. May be implicated in interstrand DNA cross-link repair and in the maintenance of normal chromosome stability (By similarity).
Fanconi anemia group G protein (FANCG, UniProt O15287). DNA repair protein that may operate in a postreplication repair or a cell cycle checkpoint function. May be implicated in interstrand DNA cross-link repair and in the maintenance of normal chromosome stability. Candidate tumor suppressor gene.
E3 ubiquitin-protein ligase FANCL (FANCL, UniProt Q9NW38), EC 6.3.2.-. Ubiquitin ligase protein that mediates ubiquitination of FANCD2, a key step in the DNA damage pathway. May be required for proper primordial germ cell proliferation in the embryonic stage, whereas it is probably not needed for spermatogonial proliferation after birth
Fanconi anemia group M protein (FANCM, UniProt Q8IYD8), EC 3.6.4.13. ATPase required for FANCD2 ubiquitination, a key reaction in DNA repair. Binds to ssDNA but not to dsDNA. Recruited to forks stalled by DNA interstrand cross-links, and required for cellular resistance to such lesions.

Enzyme or complex: FA core complex 3 (Fanconi anemia core complex 3)